Carbamates
Mus musculus, Comparative Toxicogenomics Database, MeSH D002219

Carbamates affects the expression of mRNA:
- Bax, Bcl2, Ccnd1, Pcna (PMID 21303328)

Carbamates affects the expression of protein:
- Aurkb, Cdk2, Trp53 (PMID 21303328)

Carbamates analog results in decreased activity of protein:
- Ache (PMID 20684567)

Carbamates analog results in increased phosphorylation of protein:
- Trp53 (PMID 19197993)
